A compound

[Properties]
  Formula: C28H51N9O10S2
  Exact mass: 737.3200
  Mol weight: 737.89

[Reactions]
  this compound + H2O <=> Glutathione + Glutathionylaminopropylcadaverine (R08351, EC 3.5.1.-)
  ATP + Glutathione + Glutathionylaminopropylcadaverine <=> ADP + Orthophosphate + this compound (R08355, EC 6.3.1.9)
  this compound + NADP+ <=> Homotrypanothione disulfide + NADPH + H+ (R08357, EC 1.8.1.12)

[Pathways]
  Glutathione metabolism (map00480)

This compound is Homotrypanothione.
KEGG compound C16567
Also called: N1,N9-Bis(glutathionyl)aminopropylcadaverine

[Cross-references]
  PubChem: 51090896
  ChEBI: 80572
  J-GLOBAL: J2.803.729E
